Antagonism, Thyroid Receptor leads to Cognitive function, decreased
Key event relationship 1948, AOP-Wiki
Upstream event: Antagonism, Thyroid Receptor
Downstream event: Cognitive function, decreased

Taxa (evidence): human

Part of:
- Thyroid Receptor Antagonism and Subsequent Adverse Neurodevelopmental Outcomes in Mammals (AOP 300)